Type: chemical
Organism: Homo sapiens

Targets:
- [this chemical] down-regulates the activity of MET by chemical inhibition. PMID 22037378
- [this chemical] down-regulates MET by chemical inhibition. Other

Regulator: SGX-523
Identifier: CHEBI:90624